Pathway figure: Pathways for de novo  synthesis and tocopherol biosynthesis in photosynthetic organisms
Paper: Chlorophyll Synthase under Epigenetic Surveillance Is Critical for Vitamin E Synthesis, and Altered Expression Affects Tocopherol Levels in Arabidopsis. Chunyu Zhang, et al. Plant Physiol. 2015 Aug;168(4):1503-1511. PMC4528762, F1

Caption: Pathways for de novo synthesis and tocopherol biosynthesis in photosynthetic organisms. Tocopherol biosynthesis is initiated by the prenylation of homogentisate with catalyzed by HPT. is synthesized by the reduction of geranylgeranyl either in the diphosphate form or as the hydrophobic sidechain of chlorophyll by the activity of , and recent evidence has pointed to that at least 80% of synthesis proceeds through the reduction of geranylgeranyl bound to chlorophyll in Arabidopsis (; ). This pathway for synthesis requires an array of enzymes in addition to , including chlorophyll synthase to esterify geranylgeranyl to chlorophyll, chlorophyllase to release phytol from chlorophyll, and two phytol kinases, including VTE5, to convert released phytol to . The esterification of chlorophyllide with catalyzed by chlorophyll synthase is the primary reaction for chlorophyll biosynthesis, and esterification of chlorophyllide with is a secondary reaction for chlorophyll synthesis catalyzed by chlorophyll synthase using derived from chlorophyll degradation. An alternative fate for is condensation with homogentisate for biosynthesis of the tocotrienol form of vitamin E (; ). chlorophyllgg, Chlorophyll linked to a geranylgeranyl moiety; chlorophyllphy, chlorophyll linked to a phytyl moiety.
